Haecon_GEMv05: Transport reactions (part 17 of 17)
Organism: Haemonchus contortus
3575 reactions and 234 genes.

3445. MAR03014
   arachidonyl-CoA [cytosol] + ATP [cytosol] + H2O [cytosol] => ADP [cytosol] + arachidonyl-CoA [peroxisome] + H+ [cytosol] + Pi [cytosol]
   Genes: V3C99_002769 or V3C99_004355 or V3C99_006806 or V3C99_010006 or V3C99_015025
   Evidence: PMID 18619829

3446. Fatty Acid Intracellular Transport (MAR00077), EC 2.3.1.21
   arachidonyl-CoA [cytosol] <=> arachidonyl-CoA [peroxisome]

3447. MAR03019
   tetracosanoyl-CoA [cytosol] <=> tetracosanoyl-CoA [peroxisome]
   Genes: V3C99_010006

3448. MAR09179
   D-ornithine [cytosol] <=> D-ornithine [peroxisome]

3449. Transport of Ornithine, Peroxisomal (MAR11843)
   D-ornithine [peroxisome] + H+ [cytosol] <=> D-ornithine [cytosol] + H+ [peroxisome]
   Evidence: PMID 12807890

3450. MAR05424
   N-acetylneuraminate [cytosol] <=> N-acetylneuraminate [nucleus]

3451. MAR07665
   biotin [cytosol] <=> biotin [nucleus]

3452. MAR08894
   GMP [cytosol] <=> GMP [nucleus]

3453. MAR07196
   H+ [cytosol] + N-acetylneuraminate [cytosol] <=> H+ [lysosome] + N-acetylneuraminate [lysosome]
   Genes: V3C99_017521

3454. MAR07727
   GMP [cytosol] <=> GMP [lysosome]

3455. MAR07331
   GMP [cytosol] <=> GMP [Golgi apparatus]

3456. MAR07733
   GDP-L-fucose [cytosol] + GMP [Golgi apparatus] <=> GDP-L-fucose [Golgi apparatus] + GMP [cytosol]
   Genes: V3C99_008136

3457. MAR01672
   7alpha-hydroxycholest-4-en-3-one [cytosol] <=> 7alpha-hydroxycholest-4-en-3-one [endoplasmic reticulum]
   Evidence: PMID 12543708

3458. Active Transport (MAR02297)
   7alpha-hydroxycholest-4-en-3-one [endoplasmic reticulum] + ATP [endoplasmic reticulum] + H2O [endoplasmic reticulum] => 7alpha-hydroxycholest-4-en-3-one [cytosol] + ADP [endoplasmic reticulum] + H+ [endoplasmic reticulum] + Pi [endoplasmic reticulum]
   Evidence: PMID 12543708

3459. Transport of 7Alpha-Hydroxycholest-4-En-3-One, Active Transport (MAR11383)
   7alpha-hydroxycholest-4-en-3-one [cytosol] + ATP [cytosol] + H2O [cytosol] => ADP [cytosol] + H+ [cytosol] + Pi [cytosol] + 7alpha-hydroxycholest-4-en-3-one [extracellular]
   Genes: V3C99_006669 or V3C99_010198 or V3C99_017265
   Evidence: PMID 19498215

3460. Transport of 7Alpha-Hydroxycholest-4-En-3-One, Sodium Symport (MAR11384)
   7alpha-hydroxycholest-4-en-3-one [cytosol] + Na+ [cytosol] <=> Na+ [extracellular] + 7alpha-hydroxycholest-4-en-3-one [extracellular]
   Genes: V3C99_000669
   Evidence: PMID 19498215

3461. MAR09177
   etiocholanolone [cytosol] <=> etiocholanolone [endoplasmic reticulum]

3462. Transport of 3Alpha-Hydroxy-5Beta-Androstan-17-One, Endoplasmatic Reticulum (MAR11853)
   ATP [cytosol] + etiocholanolone [endoplasmic reticulum] + H2O [cytosol] => ADP [cytosol] + etiocholanolone [cytosol] + H+ [cytosol] + Pi [cytosol]
   Evidence: PMID 15290871

3463. Transport of 3Alpha-Hydroxy-5Beta-Androstan-17-One, Extracellular (MAR11759)
   ATP [cytosol] + etiocholanolone [cytosol] + H2O [cytosol] => ADP [cytosol] + etiocholanolone [extracellular] + H+ [cytosol] + Pi [cytosol]
   Genes: V3C99_006669 or V3C99_010198
   Evidence: PMID 15290871

3464. Fatty Acid Intracellular Transport (MAR00075)
   eicosanoyl-CoA [cytosol] <=> eicosanoyl-CoA [peroxisome]

3465. Biotin Uptake (Antiport) (MAR00095)
   biotin [extracellular] + H+ [cytosol] => biotin [cytosol] + H+ [extracellular]
   Genes: V3C99_013740 or V3C99_018879 or V3C99_018880
   Evidence: PMID 14770311, 15623830

3466. Release of Biotin Across the Basolatral Membrane (MAR06870)
   biotin [cytosol] => biotin [extracellular]
   Evidence: PMID 1953660, 21749321
   Note: https://doi.org/10.1258/000456306775141713 chapter 16, page 339-340

3467. Histamine Secretion via Secretory Vesicle (ATP Driven) (MAR01442), EC 2.7.1.1
   ATP [cytosol] + H2O [cytosol] + histamine [cytosol] => ADP [cytosol] + H+ [cytosol] + histamine [extracellular] + Pi [cytosol]
   Genes: V3C99_017761
   Evidence: PMID 12827358, 15383652

3468. Transport of Pristanoyl Coenzyme A, Peroxisomal (MAR01647)
   Pristanoyl Coenzyme A [peroxisome] <=> Pristanoyl Coenzyme A [cytosol]

3469. Transport of Pristanoylcoa from Cytosol to Peroxisomes. (MAR06775)
   ATP [cytosol] + H2O [cytosol] + Pristanoyl Coenzyme A [cytosol] => ADP [cytosol] + H+ [cytosol] + Pi [cytosol] + Pristanoyl Coenzyme A [peroxisome]
   Genes: V3C99_011624
   Evidence: PMID 11356164

3470. Fatty Acid Intracellular Transport (MAR01719), EC 2.4.99.7
   stearoyl-CoA [cytosol] <=> stearoyl-CoA [peroxisome]

3471. Transport of Lignocericyl Coenzyme A from Cytosol to Peroxisome. (MAR06596)
   ATP [cytosol] + H2O [cytosol] + tetracosanoyl-CoA [cytosol] => ADP [cytosol] + H+ [cytosol] + Pi [cytosol] + tetracosanoyl-CoA [peroxisome]
   Genes: V3C99_010006
   Evidence: PMID 17039367, 11248239, 18854420

3472. Transport of Stearoyl Coenzyme A from Cytosol to Peroxisomes (MAR06812)
   ATP [cytosol] + H2O [cytosol] + stearoyl-CoA [cytosol] => ADP [cytosol] + H+ [cytosol] + Pi [cytosol] + stearoyl-CoA [peroxisome]
   Genes: V3C99_010006
   Evidence: PMID 10856709, 9063439, 11257506

3473. Transport of Glycylproline by the Apical Pept1 Amino Acid Transporters (MAR06913)
   H+ [extracellular] + Glycylproline [extracellular] => H+ [cytosol] + Glycylproline [cytosol]
   Genes: V3C99_005060
   Evidence: PMID 7858848, 14965252, 14977407, 10330047

3474. Transport of Glycylproline (MAR10486)
   Glycylproline [cytosol] <=> Glycylproline [extracellular]
   Evidence: PMID 24870542

3475. Transport of Leucylleucine by the Apical Pept1 Amino Acid Transporters (MAR07150)
   H+ [extracellular] + Leucylleucine [extracellular] => H+ [cytosol] + Leucylleucine [cytosol]
   Genes: V3C99_005060
   Evidence: PMID 7858848, 14965252, 14977407, 10330047

3476. Transport of Leucylleucine, Reversible (MAR10485)
   Leucylleucine [cytosol] <=> Leucylleucine [extracellular]
   Evidence: PMID 24870542

3477. Transport of Prolylglycine by the Apical Pept1 Amino Acid Transporters (MAR07192)
   H+ [extracellular] + L-Prolinylglycine [extracellular] => H+ [cytosol] + L-Prolinylglycine [cytosol]
   Genes: V3C99_005060
   Evidence: PMID 7858848, 14965252, 14977407, 10330047

3478. Transport of Prolylglycine (MAR10487)
   L-Prolinylglycine [cytosol] <=> L-Prolinylglycine [extracellular]
   Evidence: PMID 24870542

3479. Transport of Taurine by Pat1 (MAR07589)
   H+ [extracellular] + taurine [extracellular] => H+ [cytosol] + taurine [cytosol]
   Genes: V3C99_000117
   Evidence: PMID 19074966, 18195088, 18400692, 15345686, 17123464, 11416204

3480. Secretion of Taurine (MAR08995)
   taurine [cytosol] => taurine [extracellular]
   Evidence: PMID 14992263

3481. Uptake of Arachidate (MAR07807)
   ATP [cytosol] + CoA [cytosol] + eicosanoate [extracellular] => AMP [cytosol] + eicosanoyl-CoA [cytosol] + PPi [cytosol]
   Evidence: PMID 10518211, 20086080, 12856180, 26635907

3482. Uptake of Octadecanoate (N-C18:0) (MAR08983)
   ATP [cytosol] + CoA [cytosol] + stearate [extracellular] => AMP [cytosol] + PPi [cytosol] + stearoyl-CoA [cytosol]
   Evidence: PMID 10518211, 20086080, 12856180, 26635907

3483. Uptake of Hexadecanoate (MAR08996)
   ATP [cytosol] + CoA [cytosol] + myristic acid [extracellular] => AMP [cytosol] + myristoyl-CoA [cytosol] + PPi [cytosol]
   Evidence: PMID 10518211, 20086080, 12856180, 26635907

3484. Arachidonate (N-C18:1) Transport by FATP (MAR09870)
   arachidonate [extracellular] + ATP [cytosol] + CoA [cytosol] => AMP [cytosol] + arachidonyl-CoA [cytosol] + PPi [cytosol]
   Genes: V3C99_008969 or V3C99_009717

3485. Lignocerate Transport by FATP (MAR09894)
   ATP [cytosol] + CoA [cytosol] + lignocerate [extracellular] => AMP [cytosol] + PPi [cytosol] + tetracosanoyl-CoA [cytosol]
   Genes: V3C99_008969 or V3C99_009717

3486. Transport of Tetradecanoyl Carnitine, Sodium Symport (MAR09961), EC 3.1.1.4
   Na+ [cytosol] + tetradecenoylcarnitine(5) [cytosol] <=> Na+ [extracellular] + tetradecenoylcarnitine(5) [extracellular]

3487. Transport of Tetradecanoyl Carnitine (MAR11280)
   tetradecenoylcarnitine(5) [extracellular] <=> tetradecenoylcarnitine(5) [cytosol]
   Evidence: PMID 19720082

3488. Transport of 12-Hydroperoxyeicosa-5, 8, 10, 14-Tetraenoate, by FATP (MAR09962), EC 3.1.1.4
   12(S)-HPETE [cytosol] + ATP [cytosol] + H2O [cytosol] => 12(S)-HPETE [extracellular] + ADP [cytosol] + H+ [cytosol] + Pi [cytosol]
   Evidence: PMID 9831619, 5555776, 23104810

3489. Transport of 12-Hydroperoxyeicosa-5, 8, 10, 14-Tetraenoate, by Diffusion (MAR11569)
   12(S)-HPETE [extracellular] => 12(S)-HPETE [cytosol]
   Evidence: PMID 17494091, 17164132, 8593700

3490. Transport of 15(S)-HPETE, Active Transport (MAR09963), EC 3.1.1.4
   15(S)-HPETE [cytosol] + ATP [cytosol] + H2O [cytosol] => ADP [cytosol] + H+ [cytosol] + Pi [cytosol] + 15(S)-HPETE [extracellular]
   Evidence: PMID 23104810

3491. Transport of 15(S)-HPETE, Diffusion (MAR11570)
   15(S)-HPETE [extracellular] => 15(S)-HPETE [cytosol]
   Evidence: PMID 17494091, 17164132, 8593700

3492. Transport of 5-Amino-4-Oxopentanoate, Proton Symport (MAR09985), EC 3.1.1.4
   5-aminolevulinate [cytosol] + 2 H+ [cytosol] <=> 2 H+ [extracellular] + 5-aminolevulinate [extracellular]
   Genes: V3C99_005060
   Evidence: PMID 19789362

3493. 5-Aminolevulinate Transport in via Proton Symport (MAR11307)
   H+ [extracellular] + 5-aminolevulinate [extracellular] => 5-aminolevulinate [cytosol] + H+ [cytosol]
   Genes: V3C99_000117 or V3C99_005060
   Evidence: PMID 19789362

3494. Transport of 11, 12-EET, FATP (MAR10146)
   11,12-EET [cytosol] + ATP [cytosol] + H2O [cytosol] => ADP [cytosol] + H+ [cytosol] + Pi [cytosol] + 11,12-EET [extracellular]
   Evidence: PMID 23104810

3495. Transport of 11, 12-EET, Diffusion (MAR11574)
   11,12-EET [extracellular] => 11,12-EET [cytosol]
   Evidence: PMID 17494091, 17164132, 8593700

3496. Transport of 14, 15-EET, Active Transport (MAR10147)
   14,15-EET [cytosol] + ATP [cytosol] + H2O [cytosol] => ADP [cytosol] + H+ [cytosol] + Pi [cytosol] + 14,15-EET [extracellular]
   Evidence: PMID 9831619, 5555776, 23104810

3497. Transport of 14, 15-EET, Diffusion (MAR11575)
   14,15-EET [extracellular] => 14,15-EET [cytosol]
   Evidence: PMID 17494091, 17164132, 8593700

3498. Transport of 12S-HHT, FATP (MAR10154)
   12(S)-HHT [cytosol] + ATP [cytosol] + H2O [cytosol] => ADP [cytosol] + H+ [cytosol] + Pi [cytosol] + 12(S)-HHT [extracellular]
   Evidence: PMID 24653705, 9831619, 5555776, 23104810

3499. Transport of 12S-HHT by Diffusion (MAR11576)
   12(S)-HHT [extracellular] => 12(S)-HHT [cytosol]
   Evidence: PMID 17494091, 17164132, 8593700

3500. Transport of 15-Hydroxy- (8Z, 11Z, 13E)-Eicosatrienoate, Active Transport (MAR10165)
   15(S)-HETrE [cytosol] + ATP [cytosol] + H2O [cytosol] => ADP [cytosol] + H+ [cytosol] + Pi [cytosol] + 15(S)-HETrE [extracellular]
   Evidence: PMID 24653705, 9831619, 5555776, 23104810

3501. Transport of 15-Hydroxy- (8Z, 11Z, 13E)-Eicosatrienoate, Active (MAR11578)
   ATP [cytosol] + H2O [cytosol] + 15(S)-HETrE [extracellular] => 15(S)-HETrE [cytosol] + ADP [cytosol] + H+ [cytosol] + Pi [cytosol]
   Genes: V3C99_008969 or V3C99_009717
   Evidence: PMID 16868315, 17901542, 16357361, 17495600

3502. Transport of 15(S)-HEPE, Active Transport (MAR10171)
   15(S)-HEPE [cytosol] + ATP [cytosol] + H2O [cytosol] => ADP [cytosol] + H+ [cytosol] + Pi [cytosol] + 15(S)-HEPE [extracellular]
   Evidence: PMID 24653705, 9831619, 5555776, 23104810

3503. Transport of 15(S)-HEPE, Diffusion (MAR11579)
   15(S)-HEPE [extracellular] => 15(S)-HEPE [cytosol]
   Evidence: PMID 17494091, 17164132, 8593700

3504. Transport of 14, 15-DIHETE, Active Transport (MAR10173)
   14,15-DiHETE [cytosol] + ATP [cytosol] + H2O [cytosol] => ADP [cytosol] + H+ [cytosol] + Pi [cytosol] + 14,15-DiHETE [extracellular]
   Evidence: PMID 24653705, 9831619, 5555776, 23104810

3505. Transport of 14, 15-DIHETE, Diffusion (MAR11580)
   14,15-DiHETE [extracellular] => 14,15-DiHETE [cytosol]
   Evidence: PMID 17494091, 17164132, 8593700

3506. Transport of L-Normetanephrine (MAR10479)
   normetanephrine [extracellular] <=> normetanephrine [cytosol]
   Evidence: PMID 24870542

3507. L-Normetanephrine Seceretion via Secretory Vesicle (ATP Driven) (MAR11314)
   2 ATP [cytosol] + 2 H2O [cytosol] + 3 normetanephrine [cytosol] => 2 ADP [cytosol] + 2 H+ [cytosol] + 2 Pi [cytosol] + 3 normetanephrine [extracellular]
   Evidence: PMID 21749716

3508. N-Acetylneuraminate Proton Symport (MAR11308), EC 3.1.4.12
   H+ [extracellular] + N-acetylneuraminate [extracellular] => H+ [cytosol] + N-acetylneuraminate [cytosol]
   Evidence: PMID 21749716

3509. N-Acetylneuraminate Export (MAR11323)
   N-acetylneuraminate [cytosol] => N-acetylneuraminate [extracellular]
   Evidence: PMID 25901891

3510. Transport of 11-Cis-Eicosenoate, Active (MAR11577)
   ATP [cytosol] + cis-gondoic acid [extracellular] + H2O [cytosol] => ADP [cytosol] + cis-gondoic acid [cytosol] + H+ [cytosol] + Pi [cytosol]
   Genes: V3C99_008969 or V3C99_009717
   Evidence: PMID 16868315, 17901542, 16357361, 17495600

3511. Transport of 15-Tetracosenoate, Diffusion (MAR11581)
   ATP [cytosol] + H2O [cytosol] + nervonic acid [extracellular] => ADP [cytosol] + H+ [cytosol] + nervonic acid [cytosol] + Pi [cytosol]
   Genes: V3C99_008969 or V3C99_009717
   Evidence: PMID 16868315, 17901542, 16357361, 17495600

3512. Transport of 1-Docosahexenoylglycerophosphocholine (Delta 4, 7, 10, 13, 16, 19), Sn1-Lpc (22:6) (MAR11587), EC 3.6.3.44, 3.6.3.1
   ATP [cytosol] + H2O [cytosol] + 1-Docosahexenoylglycerophosphocholine (Delta 4, 7, 10, 13, 16, 19), Sn1-Lpc (22:6) [cytosol] => ADP [cytosol] + H+ [cytosol] + Pi [cytosol] + 1-Docosahexenoylglycerophosphocholine (Delta 4, 7, 10, 13, 16, 19), Sn1-Lpc (22:6) [extracellular]
   Genes: V3C99_001060 or V3C99_006669 or V3C99_008684 or V3C99_010198
   Evidence: PMID 9070263, 11355874, 25947375

3513. Transport of 1-Docosahexenoylglycerophosphocholine (Delta 4, 7, 10, 13, 16, 19), Sn1-Lpc (22:6), Vescicular (MAR11674), EC 3.6.3.44, 3.6.3.1
   1-Docosahexenoylglycerophosphocholine (Delta 4, 7, 10, 13, 16, 19), Sn1-Lpc (22:6) [extracellular] => 1-Docosahexenoylglycerophosphocholine (Delta 4, 7, 10, 13, 16, 19), Sn1-Lpc (22:6) [cytosol]
   Evidence: PMID 10856719

3514. Transport of 2-Linoleoylglycerophosphocholine (MAR11588), EC 3.6.3.44, 3.6.3.1
   ATP [cytosol] + H2O [cytosol] + 2-Linoleoylglycerophosphocholine [cytosol] => ADP [cytosol] + H+ [cytosol] + Pi [cytosol] + 2-Linoleoylglycerophosphocholine [extracellular]
   Genes: V3C99_001060 or V3C99_006669 or V3C99_008684 or V3C99_010198
   Evidence: PMID 9070263, 11355874, 25947375

3515. Transport of 2-Linoleoylglycerophosphocholine, Vescicular (MAR11653)
   2-Linoleoylglycerophosphocholine [extracellular] => 2-Linoleoylglycerophosphocholine [cytosol]
   Evidence: PMID 10856719

3516. Transport of 2-Oleoylglycerophosphocholine (MAR11589), EC 3.6.3.44, 3.6.3.1
   ATP [cytosol] + H2O [cytosol] + 2-Oleoylglycerophosphocholine [cytosol] => ADP [cytosol] + H+ [cytosol] + Pi [cytosol] + 2-Oleoylglycerophosphocholine [extracellular]
   Genes: V3C99_001060 or V3C99_006669 or V3C99_008684 or V3C99_010198
   Evidence: PMID 9070263, 11355874, 25947375

3517. Transport of 2-Oleoylglycerophosphocholine, Vescicular (MAR11654)
   2-Oleoylglycerophosphocholine [extracellular] => 2-Oleoylglycerophosphocholine [cytosol]
   Evidence: PMID 10856719

3518. Transport of 2-Stearoylglycerophosphocholine (MAR11590), EC 3.6.3.44, 3.6.3.1
   ATP [cytosol] + H2O [cytosol] + 2-Stearoylglycerophosphocholine [cytosol] => ADP [cytosol] + H+ [cytosol] + Pi [cytosol] + 2-Stearoylglycerophosphocholine [extracellular]
   Genes: V3C99_001060 or V3C99_006669 or V3C99_008684 or V3C99_010198
   Evidence: PMID 9070263, 11355874, 25947375

3519. Transport of 2-Stearoylglycerophosphocholine, Vescicular (MAR11655)
   2-Stearoylglycerophosphocholine [extracellular] => 2-Stearoylglycerophosphocholine [cytosol]
   Evidence: PMID 10856719

3520. Transport of 1-Arachidonoyl-Glycero-3-Phosphocholine (MAR11591), EC 3.6.3.44, 3.6.3.1
   ATP [cytosol] + H2O [cytosol] + 1-Arachidonoyl-Glycero-3-Phosphocholine [cytosol] => ADP [cytosol] + H+ [cytosol] + Pi [cytosol] + 1-Arachidonoyl-Glycero-3-Phosphocholine [extracellular]
   Genes: V3C99_001060 or V3C99_006669 or V3C99_008684 or V3C99_010198
   Evidence: PMID 9070263, 11355874, 25947375

3521. Transport of 1-Arachidonoyl-Glycero-3-Phosphocholine, Vescicular (MAR11656)
   1-Arachidonoyl-Glycero-3-Phosphocholine [extracellular] => 1-Arachidonoyl-Glycero-3-Phosphocholine [cytosol]
   Evidence: PMID 10856719

3522. Transport of 1-Docosahexaenoylglycerophosphocholine (MAR11592), EC 3.6.3.44, 3.6.3.1
   ATP [cytosol] + H2O [cytosol] + 1-Docosahexaenoylglycerophosphocholine [cytosol] => ADP [cytosol] + H+ [cytosol] + Pi [cytosol] + 1-Docosahexaenoylglycerophosphocholine [extracellular]
   Genes: V3C99_001060 or V3C99_006669 or V3C99_008684 or V3C99_010198
   Evidence: PMID 9070263, 11355874, 25947375

3523. Transport of 1-Docosahexaenoylglycerophosphocholine, Vescicular (MAR11657)
   1-Docosahexaenoylglycerophosphocholine [extracellular] => 1-Docosahexaenoylglycerophosphocholine [cytosol]
   Evidence: PMID 10856719

3524. Transport of 1-Eicosadienoylglycerophosphocholine (Delta 11, 14) (MAR11593), EC 3.6.3.44, 3.6.3.1
   ATP [cytosol] + H2O [cytosol] + 1-Eicosadienoylglycerophosphocholine (Delta 11,14) [cytosol] => ADP [cytosol] + H+ [cytosol] + Pi [cytosol] + 1-Eicosadienoylglycerophosphocholine (Delta 11,14) [extracellular]
   Genes: V3C99_001060 or V3C99_006669 or V3C99_008684 or V3C99_010198
   Evidence: PMID 9070263, 11355874, 25947375

3525. Transport of 1-Eicosadienoylglycerophosphocholine (Delta 11, 14), Vescicular (MAR11658)
   1-Eicosadienoylglycerophosphocholine (Delta 11,14) [extracellular] => 1-Eicosadienoylglycerophosphocholine (Delta 11,14) [cytosol]
   Evidence: PMID 10856719

3526. Transport of 1-Eicosatrienoylglycerophosphocholine (Delta 11, 14, 17) (MAR11594), EC 3.6.3.44, 3.6.3.1
   ATP [cytosol] + H2O [cytosol] + 1-Eicosatrienoylglycerophosphocholine (Delta 11, 14, 17) [cytosol] => ADP [cytosol] + H+ [cytosol] + Pi [cytosol] + 1-Eicosatrienoylglycerophosphocholine (Delta 11, 14, 17) [extracellular]
   Genes: V3C99_001060 or V3C99_006669 or V3C99_008684 or V3C99_010198
   Evidence: PMID 9070263, 11355874, 25947375

3527. Transport of 1-Eicosatrienoylglycerophosphocholine (Delta 11, 14, 17), Vescicular (MAR11659)
   1-Eicosatrienoylglycerophosphocholine (Delta 11, 14, 17) [extracellular] => 1-Eicosatrienoylglycerophosphocholine (Delta 11, 14, 17) [cytosol]
   Evidence: PMID 10856719

3528. Transport of 1-Heptadecanoylglycerophosphocholine (MAR11595), EC 3.6.3.44, 3.6.3.1
   ATP [cytosol] + H2O [cytosol] + 1-Heptadecanoylglycerophosphocholine [cytosol] => ADP [cytosol] + H+ [cytosol] + Pi [cytosol] + 1-Heptadecanoylglycerophosphocholine [extracellular]
   Genes: V3C99_001060 or V3C99_006669 or V3C99_008684 or V3C99_010198
   Evidence: PMID 9070263, 11355874, 25947375

3529. Transport of 1-Heptadecanoylglycerophosphocholine, Vescicular (MAR11660)
   1-Heptadecanoylglycerophosphocholine [extracellular] => 1-Heptadecanoylglycerophosphocholine [cytosol]
   Evidence: PMID 10856719

3530. Transport of 1-Linoleoylglycerophosphocholine (Delta 9, 12) (MAR11596), EC 3.6.3.44, 3.6.3.1
   ATP [cytosol] + H2O [cytosol] + 1-Linoleoylglycerophosphocholine (Delta 9,12) [cytosol] => ADP [cytosol] + H+ [cytosol] + Pi [cytosol] + 1-Linoleoylglycerophosphocholine (Delta 9,12) [extracellular]
   Genes: V3C99_001060 or V3C99_006669 or V3C99_008684 or V3C99_010198
   Evidence: PMID 9070263, 11355874, 25947375

3531. Transport of 1-Linoleoylglycerophosphocholine (Delta 9, 12), Vescicular (MAR11661), EC 3.6.3.44, 3.6.3.1
   1-Linoleoylglycerophosphocholine (Delta 9,12) [extracellular] => 1-Linoleoylglycerophosphocholine (Delta 9,12) [cytosol]
   Evidence: PMID 10856719

3532. Transport of 1-Myristoylglycerophosphocholine (MAR11597), EC 3.6.3.44, 3.6.3.1
   ATP [cytosol] + H2O [cytosol] + 1-Myristoylglycerophosphocholine [cytosol] => ADP [cytosol] + H+ [cytosol] + Pi [cytosol] + 1-Myristoylglycerophosphocholine [extracellular]
   Genes: V3C99_001060 or V3C99_006669 or V3C99_008684 or V3C99_010198
   Evidence: PMID 9070263, 11355874, 25947375

3533. Transport of 1-Myristoylglycerophosphocholine, Vescicular (MAR11662)
   1-Myristoylglycerophosphocholine [extracellular] => 1-Myristoylglycerophosphocholine [cytosol]
   Evidence: PMID 10856719

3534. Transport of 1-Pentadecanoylglycerophosphocholine, Sn1-Lpc (15:0) (MAR11598), EC 3.6.3.44, 3.6.3.1
   ATP [cytosol] + H2O [cytosol] + 1-Pentadecanoylglycerophosphocholine, Sn1-Lpc (15:0) [cytosol] => ADP [cytosol] + H+ [cytosol] + Pi [cytosol] + 1-Pentadecanoylglycerophosphocholine, Sn1-Lpc (15:0) [extracellular]
   Genes: V3C99_001060 or V3C99_006669 or V3C99_008684 or V3C99_010198
   Evidence: PMID 9070263, 11355874, 25947375

3535. Transport of 1-Pentadecanoylglycerophosphocholine, Sn1-Lpc (15:0), Vescicular (MAR11663)
   1-Pentadecanoylglycerophosphocholine, Sn1-Lpc (15:0) [extracellular] => 1-Pentadecanoylglycerophosphocholine, Sn1-Lpc (15:0) [cytosol]
   Evidence: PMID 10856719

3536. Transport of 1-Octadeca-Trienoylglycerophosphocholine, Sn1-Lpc (18:3, Delta 9, 12, 15) (MAR11599), EC 3.6.3.44, 3.6.3.1
   ATP [cytosol] + H2O [cytosol] + 1-Octadeca-Trienoylglycerophosphocholine, Sn1-Lpc (18:3, Delta 9, 12, 15) [cytosol] => ADP [cytosol] + H+ [cytosol] + Pi [cytosol] + 1-Octadeca-Trienoylglycerophosphocholine, Sn1-Lpc (18:3, Delta 9, 12, 15) [extracellular]
   Genes: V3C99_001060 or V3C99_006669 or V3C99_008684 or V3C99_010198
   Evidence: PMID 9070263, 11355874, 25947375

3537. Transport of 1-Octadeca-Trienoylglycerophosphocholine, Sn1-Lpc (18:3, Delta 9, 12, 15), Vescicular (MAR11664)
   1-Octadeca-Trienoylglycerophosphocholine, Sn1-Lpc (18:3, Delta 9, 12, 15) [extracellular] => 1-Octadeca-Trienoylglycerophosphocholine, Sn1-Lpc (18:3, Delta 9, 12, 15) [cytosol]
   Evidence: PMID 10856719

3538. Transport of 1-Octadeca-Trienoylglycerophosphocholine, Sn1-Lpc (18:3, Delta 6, 9, 12) (MAR11600), EC 3.6.3.44, 3.6.3.1
   ATP [cytosol] + H2O [cytosol] + 1-Octadeca-Trienoylglycerophosphocholine, Sn1-Lpc (18:3, Delta 6, 9, 12) [cytosol] => ADP [cytosol] + H+ [cytosol] + Pi [cytosol] + 1-Octadeca-Trienoylglycerophosphocholine, Sn1-Lpc (18:3, Delta 6, 9, 12) [extracellular]
   Genes: V3C99_001060 or V3C99_006669 or V3C99_008684 or V3C99_010198
   Evidence: PMID 9070263, 11355874, 25947375

3539. Transport of 1-Octadeca-Trienoylglycerophosphocholine, Sn1-Lpc (18:3, Delta 6, 9, 12), Vescicular (MAR11665)
   1-Octadeca-Trienoylglycerophosphocholine, Sn1-Lpc (18:3, Delta 6, 9, 12) [extracellular] => 1-Octadeca-Trienoylglycerophosphocholine, Sn1-Lpc (18:3, Delta 6, 9, 12) [cytosol]
   Evidence: PMID 10856719

3540. Transport of 1-NoNADecanoylglycerophosphocholine, Sn1-Lpc (19:0) (MAR11601), EC 3.6.3.44, 3.6.3.1
   ATP [cytosol] + H2O [cytosol] + 1-Nonadecanoylglycerophosphocholine, Sn1-Lpc (19:0) [cytosol] => ADP [cytosol] + H+ [cytosol] + Pi [cytosol] + 1-Nonadecanoylglycerophosphocholine, Sn1-Lpc (19:0) [extracellular]
   Genes: V3C99_001060 or V3C99_006669 or V3C99_008684 or V3C99_010198
   Evidence: PMID 9070263, 11355874, 25947375

3541. Transport of 1-NoNADecanoylglycerophosphocholine, Sn1-Lpc (19:0), Vescicular (MAR11666), EC 3.6.3.44, 3.6.3.1
   1-Nonadecanoylglycerophosphocholine, Sn1-Lpc (19:0) [extracellular] => 1-Nonadecanoylglycerophosphocholine, Sn1-Lpc (19:0) [cytosol]
   Evidence: PMID 10856719

3542. Transport of 1-Eicosenoylglycerophosphocholine (Delta 11) , Sn1-Lpc (20:1) (MAR11602), EC 3.6.3.44, 3.6.3.1
   ATP [cytosol] + H2O [cytosol] + 1-Eicosenoylglycerophosphocholine (Delta 11) ,Sn1-Lpc (20:1) [cytosol] => ADP [cytosol] + H+ [cytosol] + Pi [cytosol] + 1-Eicosenoylglycerophosphocholine (Delta 11) ,Sn1-Lpc (20:1) [extracellular]
   Genes: V3C99_001060 or V3C99_006669 or V3C99_008684 or V3C99_010198
   Evidence: PMID 9070263, 11355874, 25947375

3543. Transport of 1-Eicosenoylglycerophosphocholine (Delta 11) , Sn1-Lpc (20:1), Vescicular (MAR11667), EC 3.6.3.44, 3.6.3.1
   1-Eicosenoylglycerophosphocholine (Delta 11) ,Sn1-Lpc (20:1) [extracellular] => 1-Eicosenoylglycerophosphocholine (Delta 11) ,Sn1-Lpc (20:1) [cytosol]
   Evidence: PMID 10856719

3544. Transport of 1-Dihomo-Linolenoylglycerophosphocholine (20:3, Delta 8, 11, 14), Lysopc A C20:3 (MAR11603), EC 3.6.3.44, 3.6.3.1
   ATP [cytosol] + H2O [cytosol] + 1-Dihomo-Linolenoylglycerophosphocholine (20:3, Delta 8, 11, 14), Lysopc A C20:3 [cytosol] => ADP [cytosol] + H+ [cytosol] + Pi [cytosol] + 1-Dihomo-Linolenoylglycerophosphocholine (20:3, Delta 8, 11, 14), Lysopc A C20:3 [extracellular]
   Genes: V3C99_001060 or V3C99_006669 or V3C99_008684 or V3C99_010198
   Evidence: PMID 9070263, 11355874, 25947375

3545. Transport of 1-Dihomo-Linolenoylglycerophosphocholine (20:3, Delta 8, 11, 14), Lysopc A C20:3, Vescicular (MAR11668), EC 3.6.3.44, 3.6.3.1
   1-Dihomo-Linolenoylglycerophosphocholine (20:3, Delta 8, 11, 14), Lysopc A C20:3 [extracellular] => 1-Dihomo-Linolenoylglycerophosphocholine (20:3, Delta 8, 11, 14), Lysopc A C20:3 [cytosol]
   Evidence: PMID 10856719

3546. Transport of 1-Eicosatetraenoylglycerophosphocholine (Delta 8, 11, 14, 17), Sn1-Lpc (20:4) (MAR11604), EC 3.6.3.44, 3.6.3.1
   ATP [cytosol] + H2O [cytosol] + 1-Eicosatetraenoylglycerophosphocholine (Delta 8, 11, 14, 17), Sn1-Lpc (20:4) [cytosol] => ADP [cytosol] + H+ [cytosol] + Pi [cytosol] + 1-Eicosatetraenoylglycerophosphocholine (Delta 8, 11, 14, 17), Sn1-Lpc (20:4) [extracellular]
   Genes: V3C99_001060 or V3C99_006669 or V3C99_008684 or V3C99_010198
   Evidence: PMID 9070263, 11355874, 25947375

3547. Transport of 1-Eicosatetraenoylglycerophosphocholine (Delta 8, 11, 14, 17), Sn1-Lpc (20:4), Vescicular (MAR11669), EC 3.6.3.44, 3.6.3.1
   1-Eicosatetraenoylglycerophosphocholine (Delta 8, 11, 14, 17), Sn1-Lpc (20:4) [extracellular] => 1-Eicosatetraenoylglycerophosphocholine (Delta 8, 11, 14, 17), Sn1-Lpc (20:4) [cytosol]
   Evidence: PMID 10856719

3548. Transport of 1-Eicosapentenoylglycerophosphocholine (Delta 5, 8, 11, 14, 17), Sn1-Lpc (20:5) (MAR11605), EC 3.6.3.44, 3.6.3.1
   ATP [cytosol] + H2O [cytosol] + 1-Eicosapentenoylglycerophosphocholine (Delta 5, 8, 11, 14, 17), Sn1-Lpc (20:5) [cytosol] => ADP [cytosol] + H+ [cytosol] + Pi [cytosol] + 1-Eicosapentenoylglycerophosphocholine (Delta 5, 8, 11, 14, 17), Sn1-Lpc (20:5) [extracellular]
   Genes: V3C99_001060 or V3C99_006669 or V3C99_008684 or V3C99_010198
   Evidence: PMID 9070263, 11355874, 25947375

3549. Transport of 1-Eicosapentenoylglycerophosphocholine (Delta 5, 8, 11, 14, 17), Sn1-Lpc (20:5), Vescicular (MAR11670), EC 3.6.3.44, 3.6.3.1
   1-Eicosapentenoylglycerophosphocholine (Delta 5, 8, 11, 14, 17), Sn1-Lpc (20:5) [extracellular] => 1-Eicosapentenoylglycerophosphocholine (Delta 5, 8, 11, 14, 17), Sn1-Lpc (20:5) [cytosol]
   Evidence: PMID 10856719

3550. Transport of 1-Docosatetraenoylglycerophosphocholine (Delta 7, 10, 13, 16), Sn1-Lpc (22:4) (MAR11606), EC 3.6.3.44, 3.6.3.1
   ATP [cytosol] + H2O [cytosol] + 1-Docosatetraenoylglycerophosphocholine (Delta 7, 10, 13, 16), Sn1-Lpc (22:4) [cytosol] => ADP [cytosol] + H+ [cytosol] + Pi [cytosol] + 1-Docosatetraenoylglycerophosphocholine (Delta 7, 10, 13, 16), Sn1-Lpc (22:4) [extracellular]
   Genes: V3C99_001060 or V3C99_006669 or V3C99_008684 or V3C99_010198
   Evidence: PMID 9070263, 11355874, 25947375

3551. Transport of 1-Docosatetraenoylglycerophosphocholine (Delta 7, 10, 13, 16), Sn1-Lpc (22:4), Vescicular (MAR11671), EC 3.6.3.44, 3.6.3.1
   1-Docosatetraenoylglycerophosphocholine (Delta 7, 10, 13, 16), Sn1-Lpc (22:4) [extracellular] => 1-Docosatetraenoylglycerophosphocholine (Delta 7, 10, 13, 16), Sn1-Lpc (22:4) [cytosol]
   Evidence: PMID 10856719

3552. Transport of 1-Docosapentenoylglycerophosphocholine (Delta 7, 10, 13, 16, 19), Sn1-Lpc (22:5)-W3 (MAR11607), EC 3.6.3.44, 3.6.3.1
   ATP [cytosol] + H2O [cytosol] + 1-Docosapentenoylglycerophosphocholine (Delta 7, 10, 13, 16, 19), Sn1-Lpc (22:5)-W3 [cytosol] => ADP [cytosol] + H+ [cytosol] + Pi [cytosol] + 1-Docosapentenoylglycerophosphocholine (Delta 7, 10, 13, 16, 19), Sn1-Lpc (22:5)-W3 [extracellular]
   Genes: V3C99_001060 or V3C99_006669 or V3C99_008684 or V3C99_010198
   Evidence: PMID 9070263, 11355874, 25947375

3553. Transport of 1-Docosapentenoylglycerophosphocholine (Delta 7, 10, 13, 16, 19), Sn1-Lpc (22:5)-W3, Vescicular (MAR11672), EC 3.6.3.44, 3.6.3.1
   1-Docosapentenoylglycerophosphocholine (Delta 7, 10, 13, 16, 19), Sn1-Lpc (22:5)-W3 [extracellular] => 1-Docosapentenoylglycerophosphocholine (Delta 7, 10, 13, 16, 19), Sn1-Lpc (22:5)-W3 [cytosol]
   Evidence: PMID 10856719

3554. Transport of 1-Docosapentenoylglycerophosphocholine (Delta 4, 7, 10, 13, 16), Sn1-Lpc (22:5)-W6 (MAR11608), EC 3.6.3.44, 3.6.3.1
   ATP [cytosol] + H2O [cytosol] + 1-Docosapentenoylglycerophosphocholine (Delta 4, 7, 10, 13, 16), Sn1-Lpc (22:5)-W6 [cytosol] => ADP [cytosol] + H+ [cytosol] + Pi [cytosol] + 1-Docosapentenoylglycerophosphocholine (Delta 4, 7, 10, 13, 16), Sn1-Lpc (22:5)-W6 [extracellular]
   Genes: V3C99_001060 or V3C99_006669 or V3C99_008684 or V3C99_010198
   Evidence: PMID 9070263, 11355874, 25947375

3555. Transport of 1-Docosapentenoylglycerophosphocholine (Delta 4, 7, 10, 13, 16), Sn1-Lpc (22:5)-W6, Vescicular (MAR11673), EC 3.6.3.44, 3.6.3.1
   1-Docosapentenoylglycerophosphocholine (Delta 4, 7, 10, 13, 16), Sn1-Lpc (22:5)-W6 [extracellular] => 1-Docosapentenoylglycerophosphocholine (Delta 4, 7, 10, 13, 16), Sn1-Lpc (22:5)-W6 [cytosol]
   Evidence: PMID 10856719

3556. Transport of 1-Lignocericylglycerophosphocholine (24:0), Lysopc A C24 (MAR11609), EC 3.6.3.44, 3.6.3.1
   ATP [cytosol] + H2O [cytosol] + 1-Lignocericylglycerophosphocholine (24:0), Lysopc A C24 [cytosol] => ADP [cytosol] + H+ [cytosol] + Pi [cytosol] + 1-Lignocericylglycerophosphocholine (24:0), Lysopc A C24 [extracellular]
   Genes: V3C99_001060 or V3C99_006669 or V3C99_008684 or V3C99_010198
   Evidence: PMID 9070263, 11355874, 25947375

3557. Transport of 1-Lignocericylglycerophosphocholine (24:0), Lysopc A C24, Vescicular (MAR11675), EC 3.6.3.44, 3.6.3.1
   1-Lignocericylglycerophosphocholine (24:0), Lysopc A C24 [extracellular] => 1-Lignocericylglycerophosphocholine (24:0), Lysopc A C24 [cytosol]
   Evidence: PMID 10856719

3558. Transport of 1-Oleoylglycerophosphocholine (Delta 9) (MAR11610), EC 3.6.3.44, 3.6.3.1
   ATP [cytosol] + H2O [cytosol] + 1-Oleoylglycerophosphocholine (Delta 9) [cytosol] => ADP [cytosol] + H+ [cytosol] + Pi [cytosol] + 1-Oleoylglycerophosphocholine (Delta 9) [extracellular]
   Genes: V3C99_001060 or V3C99_006669 or V3C99_008684 or V3C99_010198
   Evidence: PMID 9070263, 11355874, 25947375

3559. Transport of 1-Oleoylglycerophosphocholine (Delta 9), Vescicular (MAR11676), EC 3.6.3.44, 3.6.3.1
   1-Oleoylglycerophosphocholine (Delta 9) [extracellular] => 1-Oleoylglycerophosphocholine (Delta 9) [cytosol]
   Evidence: PMID 10856719

3560. Transport of 1-Palmitoleoylglycerophosphocholine (Delta 9) (MAR11611), EC 3.6.3.44, 3.6.3.1
   ATP [cytosol] + H2O [cytosol] + 1-Palmitoleoylglycerophosphocholine (Delta 9) [cytosol] => ADP [cytosol] + H+ [cytosol] + Pi [cytosol] + 1-Palmitoleoylglycerophosphocholine (Delta 9) [extracellular]
   Genes: V3C99_001060 or V3C99_006669 or V3C99_008684 or V3C99_010198
   Evidence: PMID 9070263, 11355874, 25947375

3561. Transport of 1-Palmitoleoylglycerophosphocholine (Delta 9), Vescicular (MAR11678), EC 3.6.3.44, 3.6.3.1
   1-Palmitoleoylglycerophosphocholine (Delta 9) [extracellular] => 1-Palmitoleoylglycerophosphocholine (Delta 9) [cytosol]
   Evidence: PMID 10856719

3562. Transport of 1-Stearoylglycerophosphocholine (MAR11612), EC 3.6.3.44, 3.6.3.1
   ATP [cytosol] + H2O [cytosol] + 1-Stearoylglycerophosphocholine [cytosol] => ADP [cytosol] + H+ [cytosol] + Pi [cytosol] + 1-Stearoylglycerophosphocholine [extracellular]
   Genes: V3C99_001060 or V3C99_006669 or V3C99_008684 or V3C99_010198
   Evidence: PMID 9070263, 11355874, 25947375

3563. Transport of 1-Stearoylglycerophosphocholine, Vescicular (MAR11679), EC 3.6.3.44, 3.6.3.1
   1-Stearoylglycerophosphocholine [extracellular] => 1-Stearoylglycerophosphocholine [cytosol]
   Evidence: PMID 10856719

3564. Transport of 1-Palmitoylglycerophosphocholine (MAR11627), EC 3.6.3.44, 3.6.3.1
   ATP [cytosol] + H2O [cytosol] + 1-Palmitoylglycerophosphocholine [cytosol] => ADP [cytosol] + H+ [cytosol] + Pi [cytosol] + 1-Palmitoylglycerophosphocholine [extracellular]
   Genes: V3C99_001060 or V3C99_006669 or V3C99_008684 or V3C99_010198
   Evidence: PMID 9070263, 11355874, 25947375

3565. Transport of 1-Palmitoylglycerophosphocholine, Vescicular (MAR11677), EC 3.6.3.44, 3.6.3.1
   1-Palmitoylglycerophosphocholine [extracellular] => 1-Palmitoylglycerophosphocholine [cytosol]
   Evidence: PMID 10856719

3566. Facilitated Diffusion via Aquaporin into Extracellular Space (MAR11775), EC 3.6.3.44
   methylamine [cytosol] <=> methylamine [extracellular]
   Genes: V3C99_013863 or V3C99_013864 or V3C99_013865
   Evidence: PMID 15948717

3567. Transport via Proton Antiport (Ammonium Transporter Rh Type C Or Type B) into Extracellular Space (MAR11803)
   H+ [cytosol] + methylamine [extracellular] <=> H+ [extracellular] + methylamine [cytosol]
   Genes: V3C99_014399

3568. MAR10082
   ATP [cytosol] + H2O [cytosol] + omega-muricholic acid [cytosol] => ADP [cytosol] + H+ [cytosol] + Pi [cytosol] + omega-muricholic acid [extracellular]
   Genes: V3C99_006669 or V3C99_010198 or V3C99_017265
   Evidence: PMID 17404808, 19498215

3569. MAR10118
   2 Na+ [extracellular] + omega-muricholic acid [extracellular] => 2 Na+ [cytosol] + omega-muricholic acid [cytosol]
   Genes: V3C99_000669
   Evidence: PMID 17404808, 19498215

3570. MAR10103
   ATP [cytosol] + H2O [cytosol] + hyocholic acid [cytosol] => ADP [cytosol] + H+ [cytosol] + Pi [cytosol] + hyocholic acid [extracellular]
   Genes: V3C99_006669 or V3C99_010198 or V3C99_017265
   Evidence: PMID 17404808, 19498215

3571. MAR10119
   2 Na+ [extracellular] + hyocholic acid [extracellular] => 2 Na+ [cytosol] + hyocholic acid [cytosol]
   Genes: V3C99_000669
   Evidence: PMID 17404808, 19498215

3572. MAR10110
   ATP [cytosol] + H2O [cytosol] + dehydrocholic acid [cytosol] => ADP [cytosol] + H+ [cytosol] + Pi [cytosol] + dehydrocholic acid [extracellular]
   Genes: V3C99_006669 or V3C99_010198 or V3C99_017265
   Evidence: PMID 17404808, 19498215

3573. MAR10120
   2 Na+ [extracellular] + dehydrocholic acid [extracellular] => 2 Na+ [cytosol] + dehydrocholic acid [cytosol]
   Genes: V3C99_000669
   Evidence: PMID 17404808, 19498215

3574. MAR10125
   ATP [cytosol] + H2O [cytosol] + tauro-hyodeoxycholic acid [cytosol] => ADP [cytosol] + H+ [cytosol] + Pi [cytosol] + tauro-hyodeoxycholic acid [extracellular]
   Genes: V3C99_006669 or V3C99_010198 or V3C99_017265
   Evidence: PMID 17404808, 19498215

3575. MAR10127
   2 Na+ [extracellular] + tauro-hyodeoxycholic acid [extracellular] => 2 Na+ [cytosol] + tauro-hyodeoxycholic acid [cytosol]
   Genes: V3C99_000669
   Evidence: PMID 17404808, 19498215